Organism: Homo sapiens
Source: Lambert2018, tfcat annot

Members (3):
1. E2F5, ZC3H8, ZNF239

Category: DNA Binding;DNA-Binding: sequence-specific;Other;TF Gene Candidate